Organism: Legionella pneumophila (strain Corby)

Sub-pathway: UDP from UMP (UMPK route)
Step 1 of 1: Uridylate kinase, gene pyrH (LPC_1141), UniProt A5ICK8, EC 2.7.4.22
  UMP + ATP = UDP + ADP [RHEA:24400]
  Regulation: Inhibited by UTP.
  Location: Cytoplasm
  Evidence for the pathway: by sequence model

Sub-pathway: CTP from UDP
Step 2 of 2: CTP synthase, gene pyrG (LPC_0648), UniProt A5IB79, EC 6.3.4.2
  UTP + L-glutamine + ATP + H2O = CTP + L-glutamate + ADP + phosphate + 2 H(+) [RHEA:26426]
  L-glutamine + H2O = L-glutamate + NH4(+) [RHEA:15889]
  UTP + NH4(+) + ATP = CTP + ADP + phosphate + 2 H(+) [RHEA:16597]
  Regulation: Allosterically activated by GTP, when glutamine is the substrate; GTP has no effect on the reaction when ammonia is the substrate. The allosteric effector GTP functions by stabilizing the protein conformation that binds the tetrahedral intermediate(s) formed during glutamine hydrolysis. Inhibited by the product CTP, via allosteric rather than competitive inhibition.
  Evidence for the pathway: by sequence model

Pathway: CTP biosynthesis via de novo pathway (pyrimidine metabolism) in Legionella pneumophila (strain Corby).
